MNXR156773: Exchange of GlnTrpGlu

Reaction: Glutaminyl-Tryptophanyl-Glutamate [side 1] = Glutaminyl-Tryptophanyl-Glutamate [side 2]
Mass and charge balanced. Transport between compartments.

The same reaction in each source database:
- BiGG EX_glntrpglu_e (Exchange of GlnTrpGlu): Glutaminyl-Tryptophanyl-Glutamate [model boundary] = Glutaminyl-Tryptophanyl-Glutamate [extracellular]
